Integrated Bio-Entity Network: A System for Biological Knowledge Discovery
Integrated Bio-Entity Network: A System for Biological Knowledge Discovery. Lindsey Bell, et al. PLoS One. 2011;6(6):e21474. PMC3124513, F6

PMA affected pathways through IL2 are: Calcineurin-regulated NFAT-dependent transcription in lymphocytes, IL27-mediated signaling events, IL12-mediated signaling events, IL23-mediated signaling events, Glucocorticoid receptor regulatory network, IL2-mediated signaling events, IL2 signaling events mediated by PI3K, Calcium signaling in the CD4+ TCR pathway, Regulation of Telomerase, IL12 signaling mediated by STAT4, Downstream signaling in naïve CD8+ T cells and IL2 signaling events mediated by STAT5; PMA affected pathways through IGHE are: IL4-mediated signaling events and Fc-epsilon receptor I signaling in mast cells; PMA affected pathways through CEBPA are: E2F transcription factor network, Regulation of retinoblastoma protein, regulation of Androgen receptor activity, FOXA2 and FOXA3 transcription factor networks and C-MYB transcription factor network; PMA affected pathway through TPM3 is Muscle contraction.

Automatic matches of the figure's words to Homo sapiens gene names (unchecked): IL2, IGHE, FPR1, PTK2B, KCNK3, CEBPA, TPM3
